Type: synthetic organic, approved drug

Targets:
1. α1D-adrenoceptor [Adra1d] (agonist; pKi 6.0; rat; PMID 7969082)
2. α2A-adrenoceptor [ADRA2A] (agonist, partial agonist; pKi 7.6; human; PMID 36101495)
3. α2A-adrenoceptor [ADRA2A] (agonist, partial agonist; pIC50 8.1; human; PMID 36101495)
4. α2B-adrenoceptor [ADRA2B] (agonist; pKi 5.4; human; PMID 36101495)
5. α2B-adrenoceptor [ADRA2B] (agonist; pIC50 8.8; human; PMID 36101495)
6. α2C-adrenoceptor [ADRA2C] (agonist; pKi 7.0; human; PMID 36101495)
7. α2C-adrenoceptor [ADRA2C] (agonist; pIC50 7.2; human; PMID 36101495)
8. TAAR4P [Taar4] (agonist, full agonist; mouse; PMID 20559446)

Ligand: xylometazoline